Reaction: CDP + H(+) + dCMP = CTP + 2'-deoxycytidine
Mass and charge balanced.
Compounds:
- CDP (MNXM1102191; chebi:58069), C9H12N3O11P2, charge -3, SMILES NC1=NC(=O)N([C@@H]2O[C@H](COP(=O)([O-])OP(=O)([O-])[O-])[C@@H](O)[C@H]2O)C=C1
- H(+) (MNXM1; mnx:PROTON), H, charge 1, SMILES [H+]
- dCMP (MNXM266; chebi:57566), C9H12N3O7P, charge -2, SMILES NC1=NC(=O)N([C@H]2C[C@H](O)[C@@H](COP(=O)([O-])[O-])O2)C=C1
- CTP (MNXM1103718; chebi:37563), C9H12N3O14P3, charge -4, SMILES NC1=NC(=O)N([C@@H]2O[C@H](COP(=O)([O-])OP(=O)([O-])OP(=O)([O-])[O-])[C@@H](O)[C@H]2O)C=C1
- 2'-deoxycytidine (MNXM704; chebi:15698), C9H13N3O4, charge 0, SMILES NC1=NC(=O)N([C@H]2C[C@H](O)[C@@H](CO)O2)C=C1

The same reaction in each source database:
- ModelSEED: CTP + Deoxycytidine = H+ + CDP + dCMP

Names: Ara-C kinase; 2'-deoxycytidine kinase; DEOXYCYTIDINE-KINASE-RXN.c.metaexp.CDP_CTP; NTP:deoxycytidine 5'-phosphotransferase; arabinofuranosylcytosine kinase; deoxycytidine kinase; deoxycytidine kinase (phosphorylating); deoxycytidine-cytidine kinase
EC numbers: 2.7.1.74 (deoxycytidine kinase)
Source identifiers: ModelSEED rxn36681
MetaNetX MNXR181971
